Aripiprazole
organism not stated, Comparative Toxicogenomics Database, MeSH D000068180

Aripiprazole binds to protein:
- DRD2, DRD3, HTR1A, HTR2A, HTR2B (PMID 18363460)

Aripiprazole results in increased activity of protein:
- DRD2 (PMID 26963248)

Interactions in context:
- CYP2D6 protein affects the metabolism of Aripiprazole (PMID 17110829, 18480698)
- CYP3A4 protein affects the metabolism of Aripiprazole (PMID 17110829, 18480698)
- Aripiprazole binds to and affects the activity of DRD2 protein (PMID 16806092)
- Aripiprazole binds to and results in increased activity of DRD2 protein (PMID 15830832, 15960570, 17327886)
- Aripiprazole binds to and results in increased activity of HTR1A protein (PMID 15830832, 17414231, 17728431)
- Aripiprazole binds to and results in decreased activity of HTR2A protein (PMID 16569800, 17069544, 17414231)
